ModelSEED model template for human. Each reaction is followed by the functional roles that bring it into a model.

NADP + Palmitoyl-CoA <=> NADPH + H+ + (2E)-Hexadecenoyl-CoA (rxn00945; conditional)
H2O + Palmitoyl-CoA <=> CoA + H+ + Palmitate (rxn00943; conditional)
NADP + Octanoyl-CoA <=> NADPH + H+ + (2E)-Octenoyl-CoA (rxn02678; conditional)
NADP + Lauroyl-CoA <=> NADPH + H+ + (2E)-Dodecenoyl-CoA (rxn02719; conditional)
NADP + Myristoyl-CoA <=> NADPH + H+ + (2E)-Tetradecenoyl-CoA (rxn02802; conditional)
NADP + Decanoyl-CoA <=> NADPH + H+ + (2E)-Decenoyl-CoA (rxn03252; conditional)
NADPH + H+ + (2E)-Hexenoyl-CoA <=> NADP + Hexanoyl-CoA (rxn04793; conditional)
Acetyl-CoA + Acyl-CoA <=> CoA + 3-Oxoacyl-CoA (rxn05831; conditional)
NAD + (S)-3-Hydroxyacyl-CoA <=> NADH + H+ + 3-Oxoacyl-CoA (rxn06037; conditional)
  requires: long-chain-3-hydroxyacyl-CoA dehydrogenase (EC 1.1.1.211) OR 3-hydroxyacyl-CoA dehydrogenase (EC 1.1.1.35)
NADP + (R)-3-Hydroxyacyl-CoA <=> NADPH + H+ + 3-Oxoacyl-CoA (rxn06038; conditional)
  requires: acetoacetyl-CoA reductase (EC 1.1.1.36)
(S)-3-Hydroxyacyl-CoA <=> H2O + trans-2-Enoyl-CoA (rxn06216; conditional)
NADPH + 2 H+ + trans-2-Enoyl-CoA <=> NADP + Long-chain acyl-CoA (rxn16287; gapfilling)
H2O + Long-chain acyl-CoA <=> CoA + 2 H+ + Higher fatty acid (rxn16288; gapfilling)
H+ + Malonyl-CoA + Acyl-CoA => CoA + CO2 + 3-Oxoacyl-CoA (rxn16256; gapfilling)

The pathway above is Fatty acid elongation.